Organism: Rattus norvegicus (Rat)

Sub-pathway: (R)-noradrenaline from dopamine
Step 1 of 1: Dopamine beta-hydroxylase, gene Dbh, UniProt Q05754, EC 1.14.17.1
  dopamine + 2 L-ascorbate + O2 => (R)-noradrenaline + 2 monodehydro-L-ascorbate radical + H2O [RHEA:19117]
  Cofactors: Cu(2+)
  Location: [Soluble dopamine beta-hydroxylase]: Cytoplasmic vesicle, secretory vesicle lumen. Cytoplasmic vesicle, secretory vesicle, chromaffin granule lumen. Secreted. Cytoplasmic vesicle, secretory vesicle membrane; Single-pass type II membrane protein. Cytoplasmic vesicle, secretory vesicle, chromaffin granule membrane; Single-pass type II membrane protein
  Evidence for the pathway: by similarity

Pathway: (R)-noradrenaline biosynthesis (catecholamine biosynthesis) in Rattus norvegicus (Rat).
